enabled by CPX-325 Scer
GO-CAM causal activity model. Organism: Saccharomyces cerevisiae S288C.
Gene products: CPX-325

Other statements:
- CPX-325 (located in cytoplasm) [PMID 17179087]